Pathway: lipoprotein biosynthesis (signal peptide cleavage)
Organism: Microcystis aeruginosa (strain NIES-843 / IAM M-2473)

Class: Protein modification

Member: Lipoprotein signal peptidase, gene lspA (MAE_00150), UniProt B0JFT3, EC 3.4.23.36
  Release of signal peptides from bacterial membrane prolipoproteins. Hydrolyzes -Xaa-Yaa-Zaa-|-(S,diacylglyceryl)Cys-, in which Xaa is hydrophobic (preferably Leu), and Yaa (Ala or Ser) and Zaa (Gly or Ala) have small, neutral side chains.
  Location: Cell inner membrane; Multi-pass membrane protein
  Evidence for the pathway: by sequence model
